GPI transamidase component GAB1 (GAB1, YLR459W, UniProt P41733); also called Cell division control protein 91

Organism: Saccharomyces cerevisiae S288C
Location: Endoplasmic reticulum membrane; Multi-pass membrane protein (Potential)
General function: Involved in cell cycle
Specific function: Component of the GPI transamidase complex. May be involved in the recognition of either the GPI attachment signal or the lipid portion of GPI

Gene Ontology:
Component: cell part; membrane; membrane part; intrinsic to membrane; integral to membrane; organelle membrane; endoplasmic reticulum membrane
Process: metabolic process; macromolecule metabolic process; macromolecule modification; protein modification process; protein amino acid lipidation; GPI anchor biosynthetic process

References:
PMID 12802054, PMID 9169871, PMID 16847258